A compound

## Properties
* Formula: C3H8NO5P
* Exact mass: 169.0140
* Mol weight: 169.07

Name of this compound: Alanylphosphate
KEGG compound C12021
Also called: D-Alanyl-phosphate

## Cross-references
* CAS: 128595-42-6
* PubChem: 14178
* ChEBI: 29567
* J-GLOBAL: J2.779.959K
